ghrh (ZFIN:ZDB-GENE-070426-1)
GO-CAM causal activity model. Organism: Danio rerio.

Annotated activities:
- ghrh has growth hormone-releasing hormone activity [PMID 17283332]
- ghrh acts causally upstream of or within signal transduction [PMID 17283332]